A lipid-related gene of Arabidopsis thaliana (LIPID MAPS Proteome Database).

EC Number: 2.4.1.46
Biophysicochemical Properties: pH dependence: Optimum pH is 8.5.;
Catalytic Activity: UDP-alpha-D-galactose + 1,2-diacyl-sn-glycerol = UDP + 3-beta-D-galactosyl-1,2-diacyl-sn-glycerol.
Function: Involved in the synthesis of the major structural component of photosynthetic membranes and in the chloroplast envelope biogenesis. Can use both prokaryotic (18:1/16:0) or eukaryotic (18:2/18:2) 1,2-diacylglycerol species, but operates with some preference for the eukaryotic one. {ECO:0000269 PubMed:11553816}.
Induction: Induced by phosphate deprivation. {ECO:0000269 PubMed:11553816, ECO:0000269 PubMed:14730084, ECO:0000269 PubMed:16762032}.
Similarity: Belongs to the glycosyltransferase 28 family. {ECO:0000305}.
Subcellular Location: Plastid, chloroplast outer membrane {ECO:0000305 PubMed:11553816}.
Tissue Specificity: Expressed mainly in floral buds. Detected in roots, leaves, stems, siliques and pollen tubes. {ECO:0000269 PubMed:11553816, ECO:0000269 PubMed:14730084}.
KEGG pathways: Glycerolipid metabolism; Metabolic pathways
BioCyc pathways: glycolipid biosynthesis
GO function: 1,2-diacylglycerol 3-beta-galactosyltransferase activity (IEA); carbohydrate binding (IEA); UDP-galactosyltransferase activity (TAS)
GO process: cellular response to phosphate starvation (IGI); fatty acid metabolic process (IGI); galactolipid metabolic process (IGI); glycolipid biosynthetic process (IEA); lipid glycosylation (IEA)
GO component: chloroplast outer membrane (TAS)
Domains: Diacylglycerol glucosyltransferase, N-terminal; Glycosyl transferase, family 28, C-terminal

Name of this entry: MGD2, monogalactosyldiacylglycerol synthase 2 (Arabidopsis thaliana).